Pathway: CTP biosynthesis via de novo pathway
Organism: Francisella tularensis subsp. holarctica (strain LVS)

Class: Pyrimidine metabolism

Sub-pathway: UDP from UMP (UMPK route)
Step 1 of 1: Uridylate kinase, gene pyrH (FTL_0226), UniProt Q2A5I0, EC 2.7.4.22
  UMP + ATP = UDP + ADP [RHEA:24400]
  Regulation: Inhibited by UTP.
  Location: Cytoplasm
  Evidence for the pathway: by sequence model

Sub-pathway: CTP from UDP
Step 2 of 2: CTP synthase, gene pyrG (FTL_1311), UniProt Q2A2S0, EC 6.3.4.2
  UTP + L-glutamine + ATP + H2O = CTP + L-glutamate + ADP + phosphate + 2 H(+) [RHEA:26426]
  L-glutamine + H2O = L-glutamate + NH4(+) [RHEA:15889]
  UTP + NH4(+) + ATP = CTP + ADP + phosphate + 2 H(+) [RHEA:16597]
  Regulation: Allosterically activated by GTP, when glutamine is the substrate; GTP has no effect on the reaction when ammonia is the substrate. The allosteric effector GTP functions by stabilizing the protein conformation that binds the tetrahedral intermediate(s) formed during glutamine hydrolysis. Inhibited by the product CTP, via allosteric rather than competitive inhibition.
  Function: Catalyzes the ATP-dependent amination of UTP to CTP with either L-glutamine or ammonia as the source of nitrogen. Regulates intracellular CTP levels through interactions with the four ribonucleotide triphosphates.
  Evidence for the pathway: by sequence model
